MNXR118372: reaction in the MetaNetX namespace

Reaction: ergosta-7,25(27)-dienol = ergosta-8,25(27)-dienol
Mass and charge balanced.
Compounds:
- ergosta-7,25(27)-dienol (MNXM114508; metacycM:CPD-14892), C28H46O, charge 0, SMILES C=C(C)[C@@H](C)CC[C@@H](C)[C@H]1CC[C@H]2C3=CC[C@H]4C[C@@H](O)CC[C@]4(C)[C@H]3CC[C@]12C
- ergosta-8,25(27)-dienol (MNXM114509; metacycM:CPD-14891), C28H46O, charge 0, SMILES C=C(C)[C@@H](C)CC[C@@H](C)[C@H]1CC[C@H]2C3=C(CC[C@]12C)[C@@]1(C)CC[C@H](O)C[C@@H]1CC3
EC numbers: 5.3.3

The same reaction in each source database:
- MetaCyc RXN-13881: ergosta-8,25(27)-dienol => ergosta-7,25(27)-dienol
- ModelSEED rxn44094: ergosta-8,25(27)-dienol = ergosta-7,25(27)-dienol
